Organism: Homo sapiens
Source: miRTarBase
Content: experimentally tested microRNA to target interactions; genes are those of the organism named

Repressed targets with strong evidence (3):
- PON1 (paraoxonase 1): Luciferase reporter assay (site aagtttgttcacttcgatgact, aagtttgttcacttcggcagat); PMID 23497787
- PTEN (phosphatase and tensin homolog): Luciferase reporter assay, RNA-seq, qRT-PCR, Western blotting (site UAAGAAACAGCAACAAUGACU); PMID 33653966
- TFPI2 (tissue factor pathway inhibitor 2): In situ hybridization, Luciferase reporter assay, Microarray, qRT-PCR (site AACAAAUCAUUGGUGAUUUA); PMID 21224345

Weak evidence from HITS-CLIP, PMID 19536157 (2):
BBOX1 ZNF35

Weak evidence from HITS-CLIP, PMID 23313552 (1):
SFMBT2

Weak evidence from HITS-CLIP, PMID 23824327 (6):
- CARNS1 (carnosine synthase 1)
- FSHB (follicle stimulating hormone subunit beta)
- MAL2 (mal, T cell differentiation protein 2)
- SLFN12 (schlafen family member 12)
- SLFN12L (schlafen family member 12 like)
- ZNF347 (zinc finger protein 347)

Weak evidence from HITS-CLIP, PMID 27418678 (3):
- MTHFD1 (methylenetetrahydrofolate dehydrogenase, cyclohydrolase and formyltetrahydrofolate synthetase 1)
- RBM26 (RNA binding motif protein 26)
- SERTAD2 (SERTA domain containing 2)

Weak evidence from PAR-CLIP, PMID 20371350 (4):
- IGFBP5 (insulin like growth factor binding protein 5)
- PRKAG1 (protein kinase AMP-activated non-catalytic subunit gamma 1)
- PRP4K (pre-mRNA processing factor kinase PRP4K)
- SMAD4 (SMAD family member 4)

Weak evidence from PAR-CLIP, PMID 21572407 (9):
CNNM2 CREBZF DCTPP1 MED17 MIER3 MRO SIK1 TOR4A ZNF850

Weak evidence from PAR-CLIP, PMID 22012620 (6):
- CSGALNACT1 (chondroitin sulfate N-acetylgalactosaminyltransferase 1)
- CCSAP (centriole, cilia and spindle associated protein)
- RBM43 (RNA binding motif protein 43)
- HLA-DOB (major histocompatibility complex, class II, DO beta)
- CAPRIN2 (caprin family member 2)
- QSER1 (glutamine and serine rich 1)

Weak evidence from PAR-CLIP, PMID 22100165 (1):
- INTS6 (integrator complex subunit 6)

Weak evidence from PAR-CLIP, PMID 22291592 (1):
KMT2A

Weak evidence from PAR-CLIP, PMID 23446348 (7):
- MC2R (melanocortin 2 receptor)
- COIL (coilin)
- PSMA2 (proteasome 20S subunit alpha 2)
- PTMA (prothymosin alpha)
- PAFAH1B1 (platelet activating factor acetylhydrolase 1b regulatory subunit 1)
- CEP350 (centrosomal protein 350)
- ZNF460 (zinc finger protein 460)

Weak evidence from PAR-CLIP, PMID 23592263 (4):
- USP37 (ubiquitin specific peptidase 37)
- LGALS3BP (galectin 3 binding protein)
- XIAP (X-linked inhibitor of apoptosis)
- TMEM59 (transmembrane protein 59)

Weak evidence from PAR-CLIP, PMID 24398324 (2):
- CDK4 (cyclin dependent kinase 4)
- MIEF1 (mitochondrial elongation factor 1)

Weak evidence from PAR-CLIP, PMID 27292025 (5):
C5orf46, CXCL5, DLGAP3, LPAR2, TRMT112

microRNA: hsa-miR-616-3p
